CPSF1: innate immunity interactions
Curated in InnateDB. Organism: Homo sapiens.

- EED interacts with CPSF1 (physical association). anti bait coimmunoprecipitation, epithelial cell, prostate gland, PMID 24457600; affinity chromatography technology, PMID 24457600
- EZH2 interacts with CPSF1 (physical association). anti bait coimmunoprecipitation, epithelial cell, prostate gland, PMID 24457600; affinity chromatography technology, PMID 24457600